Pathway figure: DEGs protein–protein interaction (PIP) network complex and modular analysis
Paper: Identification of Key Candidate Genes and Pathways in Colorectal Cancer by Integrated Bioinformatical Analysis. Yongchen Guo, et al. Int J Mol Sci. 2017 Apr;18(4):722. PMC5412308, Figure 4
Candidate Homo sapiens genes, from OCR of the figure and alias matching: S100P, KRT6B, GALNT6, ACSL6, TRIB3, MUC4, CLCA1, PCSK9, LIPG, LRP8, GCNT3, SLC7A11, AHCYL2, CDCA7, GINS2, ESCO2, BEST2, SLC6A6, SFRP2, SFRP4, PAPSS2, SLC26A2, PAFAH1B3, RAD51AP1, SETBP1, E2F7, DBF4, SPC25, CDCA2, WNT2, SLC4A4, EPHB3, ANLN, PBK, CDC45, DCLK1, CENPW, INHBA, NUF2, EZH2, EPHB2, MAD2L1, CDKN3, KIF20A, GDF15, SLC12A2, CKAP2L, CDCA5, CCNA2, RRM2, CEACAM1, CENPE, KIF18A, CENPA, MEIS1, ASPM, SOX9, CCNB1, BUB1, DLGAP5, AQP8, CDC25C, TPX2, HELLS, NEK2, ERCC6L, NCAPG, RUNX1, COL10A1, LAMA1, TTK, ONECUT2, CENPF, HMMR, COL4A6, ENC1, KIF15, KCNMA1, SKA3, IRF4, BIRC5, POU2AF1, KIT, GZMB, PRKCB, PTGS1, FOXA2, ADAM12, EXO1, MT1E, CEP72, LMNB2, TCN1, LGI1, ODAM, MMP10, MMP11, HEPACAM2, ITGA2, BRCA2, NR3C1, MMP7, MB, UBE2T, TOX, PCK1, HSD11B2, GNG4, MND1, FANCI, GCG, NOX4, BCHE, GREM2, PF4, P2RY1, SLC5A1, MMP1, MAOB, CXCL12, GHR, PPBP, SCNN1B, CXCL1, FAP, NR3C2, PLAU, AGTR1, OXGR1, LPAR1, LIFR, CXCL11, NMU, CHI3L1, TCEA3, SERPINB5, POLR1D, GNAI1, CCL19, PYCR1, CXCL6, SCN9A, LRRC8E, CXCL2, OSBPL3, DES, ITLN1, CHP2, SLC9A9, PLP1, HSD17B2, SLCO1B3, AKAP12, MYOT, SULT2B1, CLDN1, FABP6, UGT2B15, PIGR, TESC, ABI3BP, CLDN2, ZG16, CKS2, CDK1, CCL20, CCL28, CXCL3

Caption: DEGs protein–protein interaction (PIP) network complex and modular analysis. (A) Using the STRING online database, total of 180 DEGs (113 up-regulated in Orange standing for upregulationand 67 down-regulated genes in Blue standing for downregulation) were filtered into the DEGs PPI network complex. The two highlighted circle areas were most significant modules; (B) Module 1 consists of 17 nodes and 109 edges, which are mainly associated with cell cycle process, sister chromatid and segregation; (C) Module 2 consists of 14 nodes and 91 edges, which are mainly associated with chemokine signaling pathway, Gα (i) signaling events, and GPCR ligand binding pathway.
